Reaction: 2 ATP + H2O + CO2 + NH3 <-> 2 ADP + Phosphate + Carbamoyl phosphate (SABIO-RK)

Escherichia coli: carbamoyl-phosphate synthase (glutamine-hydrolysing) (EC 6.3.5.5).
  ATP + NH3 + CO2 + H2O => Carbamoyl phosphate + Phosphate + ADP; pH 7.6, 25 °C; Km(ATP) 6e-05 ± 1.1e-05 M, kcat 2.9 ± 0.1 s^-1
  H2O + ATP + CO2 + NH3 => ADP + Carbamoyl phosphate + Phosphate; pH 7.6, 25 °C; Km(ATP) 7.7e-05 ± 5e-06 M, kcat 2.433 ± 0.03333 s^-1
Escherichia coli: carbamoyl-phosphate synthase (glutamine-hydrolysing) (EC 6.3.5.5), carA (P0A6F1), carB (P00968), carB (P00968). Source: Nucleotide recognition in the ATP-grasp protein carbamoyl phosphate synthetase (PMID 14718657).
  H2O + CO2 + ATP + NH3 => Phosphate + Carbamoyl phosphate + ADP; rate law Michaelis-Menten; recombinant; pH 7.6, 25 °C; Km(CO2) 5e-06 ± 3.1e-07 M, concentration(CO2) 0.04 M, kcat 0.09 ± 0.0029 s^-1, kcat/Km(CO2) 1.79e+04 M^-1 s^-1, concentration(unknown compound) 0.01 to 0.1 mg/ml
  ATP + NH3 + CO2 + H2O => Carbamoyl phosphate + Phosphate + ADP
  NH3 + CO2 + ATP + H2O => Phosphate + Carbamoyl phosphate + ADP
  NH3 + ATP + CO2 + H2O => ADP + Phosphate + Carbamoyl phosphate
  CO2 + H2O + NH3 + ATP => ADP + Phosphate + Carbamoyl phosphate
Escherichia coli: carbamoyl-phosphate synthase (glutamine-hydrolysing) (EC 6.3.5.5), carA (P0A6F1), carB (P00968), carB (P00968). Source: Perforation of the tunnel wall in carbamoyl phosphate synthetase derails the passage of ammonia between sequential active sites (PMID 15122899).
  CO2 + NH3 + ATP + H2O => Carbamoyl phosphate + Phosphate + ADP
  CO2 + NH3 + ATP + H2O => Phosphate + ADP + Carbamoyl phosphate
  CO2 + ATP + H2O + NH3 => ADP + Phosphate + Carbamoyl phosphate
  CO2 + H2O + NH3 + ATP => ADP + Carbamoyl phosphate + Phosphate
  ATP + H2O + CO2 + NH3 => ADP + Carbamoyl phosphate + Phosphate
  ATP + CO2 + H2O + NH3 => Carbamoyl phosphate + Phosphate + ADP
  values for wildtype, pH 7.6, 22.0 °C: Km(NH3) 0.13 M, kcat(NH3) 3.9 s^-1, kcat(NH3) 1.9 s^-1
  values for mutant alphaD362A, pH 7.6, 22.0 °C: Km(NH3) 0.12 M, Km(NH3) 0.024 M, kcat(NH3) 9.5 s^-1, kcat(NH3) 3.8 s^-1
  values for mutant alphaD362A/betaR265A, pH 7.6, 22.0 °C: Km(ATP) 0.055 M, Km(NH3) 0.059 M, kcat(ATP) 10.3 s^-1, kcat(NH3) 5.8 s^-1
  values for mutant betaQ262A/betaR265A, pH 7.6, 22.0 °C: Km(NH3) 0.058 M, Km(NH3) 0.026 M, kcat(NH3) 5 s^-1, kcat(NH3) 3.6 s^-1
  values for mutant betaQ262A/betaR265A/betaN266A, pH 7.6, 22.0 °C: Km(NH3) 0.056 M, kcat(NH3) 6.7 s^-1
  values for mutant alphaP360A/alphaH361A/betaR265A, pH 7.6, 22.0 °C: Km(NH3) 0.059 M, Km(NH3) 0.012 M, kcat(NH3) 4.7 s^-1, kcat(NH3) 2.5 s^-1
  values for mutant betaR265A, pH 7.6, 22.0 °C: Km(NH3) 0.026 M, Km(NH3) 0.041 M, kcat(NH3) 2.5 s^-1, kcat(NH3) 5.7 s^-1
  values for mutant alphaP360A/alphaH361A, pH 7.6, 22.0 °C: kcat(NH3) 4 s^-1, kcat(NH3) 2 s^-1
Escherichia coli: carbamoyl-phosphate synthase (glutamine-hydrolysing) (EC 6.3.5.5), carA (P0A6F1), carB (P00968), carA (P0A6F1). Source: Nucleotide recognition in the ATP-grasp protein carbamoyl phosphate synthetase (PMID 14718657).
  NH3 + H2O + ATP + CO2 => Phosphate + Carbamoyl phosphate + ADP
  CO2 + H2O + ATP + NH3 => ADP + Phosphate + Carbamoyl phosphate
  H2O + NH3 + ATP + CO2 => Phosphate + ADP + Carbamoyl phosphate
  H2O + CO2 + ATP + NH3 => Carbamoyl phosphate + Phosphate + ADP
  H2O + NH3 + CO2 + ATP => ADP + Phosphate + Carbamoyl phosphate
  CO2 + NH3 + ATP + H2O => Phosphate + ADP + Carbamoyl phosphate
  NH3 + CO2 + ATP + H2O => Carbamoyl phosphate + ADP + Phosphate
  H2O + NH3 + ATP + CO2 => ADP + Carbamoyl phosphate + Phosphate
  values for wildtype, pH 7.6, 25.0 °C: Km(CO2) 5e-06 M, kcat(CO2) 0.09 s^-1, kcat/Km(CO2) 1.79e+04 M^-1 s^-1
  values for mutant A144Q, pH 7.6, 25.0 °C: Km(CO2) 3.4e-05 M, kcat(CO2) 0.1 s^-1, kcat/Km(CO2) 2900 M^-1 s^-1
  values for mutant D207A, pH 7.6, 25.0 °C: Km(CO2) 6e-06 M, kcat(CO2) 0.11 s^-1, kcat/Km(CO2) 1.89e+04 M^-1 s^-1
  values for mutant S209A, pH 7.6, 25.0 °C: Km(CO2) 1.6e-05 M, kcat(CO2) 0.35 s^-1, kcat/Km(CO2) 2.27e+04 M^-1 s^-1
  values for mutant ADS, pH 7.6, 25.0 °C: Km(CO2) 0.000319 M, kcat(CO2) 0.33 s^-1, kcat/Km(CO2) 1000 M^-1 s^-1
  values for mutant D207N, pH 7.6, 25.0 °C: Km(CO2) 9e-06 M, kcat(CO2) 0.06 s^-1, kcat/Km(CO2) 7200 M^-1 s^-1
  values for mutant A144Q/D207A, pH 7.6, 25.0 °C: Km(CO2) 2.1e-05 M, kcat(CO2) 0.12 s^-1, kcat/Km(CO2) 5800 M^-1 s^-1
  values for mutant I211S, pH 7.6, 25.0 °C: Km(CO2) 2e-05 M, kcat(CO2) 0.29 s^-1, kcat/Km(CO2) 1.44e+04 M^-1 s^-1
  values for mutant P690Q, pH 7.6, 25.0 °C: Km(CO2) 9e-06 M, kcat(CO2) 0.09 s^-1, kcat/Km(CO2) 1.04e+04 M^-1 s^-1
  values for mutant D753A, pH 7.6, 25.0 °C: Km(CO2) 7e-06 M, kcat(CO2) 0.14 s^-1, kcat/Km(CO2) 1.94e+04 M^-1 s^-1
  values for mutant F755A, pH 7.6, 25.0 °C: Km(CO2) 4e-06 M, kcat(CO2) 0.07 s^-1, kcat/Km(CO2) 1.48e+04 M^-1 s^-1
  values for mutant PDF, pH 7.6, 25.0 °C: Km(CO2) 2.2e-05 M, kcat(CO2) 0.34 s^-1, kcat/Km(CO2) 1.56e+04 M^-1 s^-1
  values for mutant D753N, pH 7.6, 25.0 °C: Km(CO2) 8e-06 M, kcat(CO2) 0.13 s^-1, kcat/Km(CO2) 1.69e+04 M^-1 s^-1
Escherichia coli: carbamoyl-phosphate synthase (glutamine-hydrolysing) (EC 6.3.5.5), carA (P0A6F1), carB (P00968), carA (P0A6F1). Source: Perforation of the tunnel wall in carbamoyl phosphate synthetase derails the passage of ammonia between sequential active sites (PMID 15122899).
  NH3 + CO2 + ATP + H2O => Phosphate + Carbamoyl phosphate + ADP; pH 7.6, 22 °C; Km(NH3) 0.13 ± 0.013 M, concentration(ATP) 0.005 M, kcat 3.9 ± 0.1 s^-1, concentration(CO2) 0.04 M
  ATP + NH3 + CO2 + H2O => ADP + Phosphate + Carbamoyl phosphate; rate law Michaelis-Menten; pH 7.6, 22 °C; concentration(CO2) 0.04 M, Km(NH3) 0.13 ± 0.02 M, kcat 1.9 ± 0.1 s^-1, concentration(ATP) 0.005 M
  ATP + NH3 + CO2 + H2O => Carbamoyl phosphate + ADP + Phosphate
  H2O + CO2 + NH3 + ATP => Carbamoyl phosphate + ADP + Phosphate
  NH3 + H2O + ATP + CO2 => Phosphate + Carbamoyl phosphate + ADP
  NH3 + ATP + CO2 + H2O => ADP + Carbamoyl phosphate + Phosphate
  CO2 + NH3 + ATP + H2O => Carbamoyl phosphate + ADP + Phosphate
  CO2 + ATP + NH3 + H2O => Carbamoyl phosphate + Phosphate + ADP
  H2O + CO2 + NH3 + ATP => Phosphate + ADP + Carbamoyl phosphate
Geobacillus stearothermophilus: carbamoyl-phosphate synthase (glutamine-hydrolysing) (EC 6.3.5.5). Source: Cloning and characterization of the arginine-specific carbamoyl-phosphate synthetase from Bacillus stearothermophilus (PMID 9370352).
  NH3 + ATP + CO2 + H2O => Phosphate + ADP + Carbamoyl phosphate; cofactor Mg2+; rate law Michaelis-Menten; pH 8, 60 °C; Km(NH3) 0.0098 M, concentration(ATP) 0.012 M, concentration(NH3) 0 to 0.1 M, concentration(Mg2+) 0.016 M, concentration(CO2) 0.01 M
Geobacillus stearothermophilus: carbamoyl-phosphate synthase (glutamine-hydrolysing) (EC 6.3.5.5), carA (P54324), carB (Q9ZB63), carA (P54324). Source: Cloning and characterization of the arginine-specific carbamoyl-phosphate synthetase from Bacillus stearothermophilus (PMID 9370352).
  CO2 + NH3 + H2O + ATP => Carbamoyl phosphate + ADP + Phosphate; cofactor Mg2+; rate law Michaelis-Menten; pH 8, 60 °C; Km(NH3) 0.022 M, concentration(NH3) 0 to 0.1 M, concentration(Mg2+) 0.016 M, concentration(CO2) 0.01 M, concentration(ATP) 0.012 M
Homo sapiens: carbamoyl-phosphate synthase (ammonia) (EC 6.3.4.16).
  H2O + ATP + CO2 + NH3 => Phosphate + Carbamoyl phosphate + ADP; Km(ATP) 0.00056 M, Km(CO2) 0.0047 M, Km(NH3) 0.00056 M
  H2O + CO2 + ATP + NH3 => Phosphate + Carbamoyl phosphate + ADP; Km(N-Acetyl glutamate) 0.00012 M
  H2O + NH3 + CO2 + ATP => ADP + Carbamoyl phosphate + Phosphate; Km(ATP) 0.0005 M, Km(CO2) 0.005 M, Km(NH3) 0.00045 M
  ATP + NH3 + CO2 + H2O => ADP + Phosphate + Carbamoyl phosphate; Km(Mg2+) 0.0002 M
  ATP + NH3 + CO2 + H2O => Phosphate + Carbamoyl phosphate + ADP; Km(N-Acetyl glutamate) 8e-05 M
  NH3 + ATP + CO2 + H2O => Carbamoyl phosphate + Phosphate + ADP; rate law Michaelis-Menten; pH 7.6, 37 °C; Km(NH3) 0.0013 M, concentration(CO2) 0.05 M, concentration(ATP) 0.01 M, concentration(NH3) 0 to 0.05 M, kcat 4.45 s^-1, concentration(N-Acetyl glutamate) 0.005 M
  CO2 + ATP + H2O + NH3 => ADP + Carbamoyl phosphate + Phosphate; rate law Michaelis-Menten; pH 7.6, 37 °C; concentration(NH3) 0.05 M, Km(N-Carbamyl-L-glutamate) 0.002 M, kcat 4.45 s^-1, concentration(CO2) 0.05 M, concentration(ATP) 0.01 M
  NH3 + ATP + H2O + CO2 => Carbamoyl phosphate + ADP + Phosphate; rate law Michaelis-Menten; pH 7.6, 37 °C; Km(CO2) 0.0022 M, concentration(NH3) 0.05 M, concentration(N-Acetyl glutamate) 0.005 M, concentration(CO2) 0 to 0.05 M, concentration(ATP) 0.01 M, kcat 4.45 s^-1
  NH3 + CO2 + ATP + H2O => Phosphate + ADP + Carbamoyl phosphate; rate law Michaelis-Menten; pH 7.6, 37 °C; concentration(N-Acetyl glutamate) 0.005 M, concentration(NH3) 0.05 M, kcat 4.45 s^-1, concentration(ATP) 0.0001 to 0.01 M, concentration(CO2) 0.05 M, Km(ATP) 0.00026 M
  ATP + CO2 + H2O + NH3 => Phosphate + Carbamoyl phosphate + ADP; rate law Michaelis-Menten; pH 7.6, 37 °C; concentration(ATP) 0.01 M, concentration(CO2) 0.05 M, concentration(NH3) 0.05 M, Km(N-Acetyl glutamate) 0.00015 M, kcat 4.45 s^-1
  NH3 + CO2 + ATP + H2O => Phosphate + ADP + Carbamoyl phosphate; recombinant; pH 7.4, 37 °C; concentration(N-Acetyl-L-glutamate) 0.01 M, Km(NH3) 0.001 M, concentration(CO2) 0.05 M, concentration(ATP) 0.005 M, Vmax 1.983e-05 katal g^-1, concentration(NH3) 0.0001 to 0.02 M
  H2O + CO2 + ATP + NH3 => Carbamoyl phosphate + Phosphate + ADP; recombinant; pH 7.4, 37 °C; Km(CO2) 0.004 M, concentration(CO2) 0.0003 to 0.625 M, concentration(ATP) 0.005 M, concentration(NH3) 0.035 M, concentration(N-Acetyl-L-glutamate) 0.01 M, Vmax 2.05e-05 katal g^-1
  ATP + H2O + CO2 + NH3 => Carbamoyl phosphate + Phosphate + ADP; recombinant; pH 7.4, 37 °C; concentration(N-Acetyl-L-glutamate) 0.01 M, concentration(ATP) 5e-05 to 0.01 M, Km(ATP) 0.00047 M, concentration(NH3) 0.035 M, concentration(CO2) 0.05 M, Vmax 2.033e-05 katal g^-1
  CO2 + ATP + NH3 + H2O => Phosphate + ADP + Carbamoyl phosphate; recombinant; pH 7.4, 37 °C; concentration(ATP) 0.005 M, Activation constant(N-Acetyl-L-glutamate) 0.00014 M, concentration(NH3) 0.035 M, concentration(CO2) 0.05 M, Vmax 1.917e-05 katal g^-1, concentration(N-Acetyl-L-glutamate) 0 to 0.2 M
  NH3 + H2O + ATP + CO2 => Carbamoyl phosphate + Phosphate + ADP; recombinant; pH 7.4, 37 °C; concentration(N-Carbamyl-L-glutamate) 0 to 0.2 M, Activation constant(N-Carbamyl-L-glutamate) 0.002 M, concentration(ATP) 0.005 M, concentration(NH3) 0.035 M, concentration(CO2) 0.05 M, Vmax 1.833e-05 katal g^-1
Homo sapiens: carbamoyl-phosphate synthase (ammonia) (EC 6.3.4.16), CPS1 (P31327). Source: Molecular characterization of carbamoyl-phosphate synthetase (CPS1) deficiency using human recombinant CPS1 as a key tool (PMID 23649895).
  H2O + ATP + NH3 + CO2 => Phosphate + Carbamoyl phosphate + ADP; tissue liver; activated by N-Acetyl-L-glutamate
  H2O + ATP + CO2 + NH3 => ADP + Phosphate + Carbamoyl phosphate; tissue liver; activated by N-Acetyl-L-glutamate
  values for wildtype His6-tagged, pH 7.4, 37.0 °C: Km(NH3) 0.001 M, Km(CO2) 0.004 M, Km(ATP) 0.00047 M
  values for mutant p.Thr344Ala, pH 7.4, 37.0 °C: Km(NH3) 0.0012 M, Km(CO2) 0.0043 M, Km(ATP) 0.00045 M
  values for mutant p.Gly1376Ser, pH 7.4, 37.0 °C: Km(NH3) 0.0011 M, Km(CO2) 0.0045 M, Km(ATP) 0.00045 M
  values for mutant p.Asn355Asp, pH 7.4, 37.0 °C: Km(NH3) 0.001 M, Km(CO2) 0.0046 M, Km(ATP) 0.00057 M
  values for mutant p.Tyr389Cys, pH 7.4, 37.0 °C: Km(NH3) 0.0011 M, Km(CO2) 0.0042 M, Km(ATP) 0.00043 M
  values for mutant p.Thr544Met, pH 7.4, 37.0 °C: Km(NH3) 0.0013 M, Km(CO2) 0.242 M, Km(ATP) 0.00192 M
  values for mutant p.Ala1378Thr, pH 7.4, 37.0 °C: Km(NH3) 0.0009 M, Km(CO2) 0.0043 M, Km(ATP) 0.0009 M
  values for mutant p.Thr1443Ala, pH 7.4, 37.0 °C: Km(NH3) 0.001 M, Km(CO2) 0.0036 M, Km(ATP) 0.00062 M
Homo sapiens: carbamoyl-phosphate synthase (ammonia) (EC 6.3.4.16), CPS1 (P31327). Source: Urea cycle enzymes in human liver: ontogenesis and interaction with the synthesis of pyrimidines and polyamines (PMID 7087958).
  NH3 + H2O + CO2 + ATP => ADP + Phosphate + Carbamoyl phosphate; tissue liver; Km(Mg2+) 0.00018 M
Rattus norvegicus: carbamoyl-phosphate synthase (ammonia) (EC 6.3.4.16).
  H2O + CO2 + NH3 + ATP => Phosphate + ADP + Carbamoyl phosphate; rate law Michaelis-Menten; pH 7.6, 37 °C; concentration(NH3) 0.05 M, concentration(CO2) 0.05 M, concentration(ATP) 0.0001 to 0.01 M, concentration(N-Acetyl glutamate) 0.005 M, kcat 4.983 s^-1, Km(ATP) 0.00024 M
Sus scrofa: carbamoyl-phosphate synthase (ammonia) (EC 6.3.4.16).
  CO2 + H2O + ATP + NH3 => Phosphate + ADP + Carbamoyl phosphate; pH 7.5, 37 °C; Vmax 0.31 ± 0.003833 mol s^-1 g^-1, concentration(NH3) 0.0005 to 0.025 M, concentration(ATP) 0.03 M, Km(NH3) 0.0012 ± 0.00016 M, concentration(CO2) 0.1 M
  H2O + CO2 + ATP + NH3 => Carbamoyl phosphate + ADP + Phosphate; pH 7.5, 37 °C; concentration(CO2) 0.005 to 0.1 M, Vmax 0.3167 ± 0.002667 mol s^-1 g^-1, concentration(NH3) 0.02 M, Km(CO2) 0.00577 ± 0.00049 M, concentration(ATP) 0.03 M
Sus scrofa: carbamoyl-phosphate synthase (ammonia) (EC 6.3.4.16). Source: Compartmentation and kinetics of urea cycle enzymes in porcine enterocytes (PMID 9734336).
  NH3 + H2O + ATP + CO2 => Carbamoyl phosphate + ADP + Phosphate; tissue enterocyte; pH 7.5, 37 °C; Km(NH3) 0.00134 ± 0.00011 M, concentration(ATP) 0.03 M, Vmax 0.1067 ± 0.006167 mol s^-1 g^-1, concentration(NH3) 0.0005 to 0.025 M, concentration(CO2) 0.1 M
  H2O + NH3 + CO2 + ATP => Phosphate + Carbamoyl phosphate + ADP; tissue enterocyte; pH 7.5, 37 °C; concentration(NH3) 0.02 M, Km(CO2) 0.0586 ± 0.0024 M, concentration(CO2) 0.005 to 0.1 M, Vmax 0.1147 ± 0.007167 mol s^-1 g^-1, concentration(ATP) 0.03 M
  NH3 + H2O + ATP + CO2 => Phosphate + Carbamoyl phosphate + ADP; tissue enterocyte; pH 7.5, 37 °C; Vmax 0.1125 ± 0.004333 mol s^-1 g^-1, concentration(NH3) 0.02 M, concentration(ATP) 0.001 to 0.035 M, concentration(CO2) 0.1 M, Km(ATP) 0.0152 ± 0.0014 M
  ATP + H2O + CO2 + NH3 => Carbamoyl phosphate + ADP + Phosphate; tissue liver; pH 7.5, 37 °C; Vmax 0.305 ± 0.0035 mol s^-1 g^-1, concentration(CO2) 0.1 M, concentration(NH3) 0.02 M, concentration(ATP) 0.001 to 0.035 M, Km(ATP) 0.00169 ± 0.00014 M